Possible Homo sapiens genes, matched automatically to the figure's text: MTOR, BAX, STAT3, CTNNB1

Caption: A schematic diagram showing main molecular targets of ginger derivatives. The natural compound participates in the cell cycle arrest by inhibiting the expression of cyclins, CDKs, and levels of STAT3, NF-kB target genes, and by activation of cell cycle check points and increased expression of p21. Moreover, by increasing Bax/Bcl-2 ratio outburst of cytochrome C, activating AMPK, and by decreasing autophagy flux and survivin expression, ginger derivatives provoke cancer cell death. They participate in the alteration of redox homeostasis, which stops cancer cell proliferation. By blocking activation of p38 MAP kinase (p38 MAPK) and NF-kB, ginger derivatives inhibit COX-2 expression and as a result block angiogenesis. Ginger extracts decrease β-catenin in the WNT signaling pathway, which leads to the inhibition of gene transcription, involved in EMT and CSCs, and, additionally, downregulate MRP1 and GST-protein expression, involved in multidrug resistance.
Paper: Mechanisms of Chemopreventive and Therapeutic Proprieties of Ginger Extracts in Cancer. Mariia Zadorozhna, et al. Int J Mol Sci. 2021 Jun;22(12):6599. PMC8234951, F3
Pathway figure: Chemopreventive and Therapeutic Proprieties of Ginger Extracts in Cancer
